One subsystem of Published model iCR744, a genome-scale metabolic model of an organism that the file does not name: 2 reactions and 2 genes.
The model file names no subsystems; reactions are grouped by the subsystem or pathway that their identifiers have in BiGG, VMH, KEGG or MetaCyc, so a group may be only a fragment of its pathway.

1. hydroxyacylglutathione hydrolase, EC 3.1.2.6
   h2o + lgt-S => gthrd + h + lac-D  (cytoplasm)
   Genes: Rfer_1462

2. lactoylglutathione lyase, EC 4.4.1.5
   gthrd + mthgxl => lgt-S  (cytoplasm)
   Genes: Rfer_2552

Subsystem: Methylglyoxal Metabolism